MNXR192905: L-cysteine--[L-cysteinyl-carrier protein] ligase

Reaction: a holo [ClbK polyketide synthase] (MNXM1134228) + ATP (MNXM3) + L-cysteine (MNXM738068) = L-cysteinyl-[ClbK polyketide synthase] (MNXM1134259) + diphosphate (MNXM11) + AMP (MNXM728294)
Mass and charge balanced.
Compounds:
- a holo [ClbK polyketide synthase] (MNXM1134228; metacycM:ClbK-PKS), C14H25N3O8PS*2, charge -1, SMILES [*]N[C@@H](COP(=O)([O-])OCC(C)(C)[C@@H](O)C(=O)NCCC(=O)NCCS)C([*])=O
- ATP (MNXM3; chebi:30616), C10H12N5O13P3, charge -4, SMILES NC1=NC=NC2=C1N=CN2[C@@H]1O[C@H](COP(=O)([O-])OP(=O)([O-])OP(=O)([O-])[O-])[C@@H](O)[C@H]1O
- L-cysteine (MNXM738068; chebi:35235), C3H7NO2S, charge 0, SMILES [NH3+][C@@H](CS)C(=O)[O-]
- L-cysteinyl-[ClbK polyketide synthase] (MNXM1134259; metacycM:Cys-ClbK-PKS), C17H31N4O9PS2*2, charge 0, SMILES [*]N[C@@H](COP(=O)([O-])OCC(C)(C)[C@@H](O)C(=O)NCCC(=O)NCCSC(=O)[C@@H]([NH3+])CS)C([*])=O
- diphosphate (MNXM11; chebi:33019), HO7P2, charge -3, SMILES [H]OP(=O)([O-])OP(=O)([O-])[O-]
- AMP (MNXM728294; chebi:456215), C10H12N5O7P, charge -2, SMILES NC1=NC=NC2=C1N=CN2[C@@H]1O[C@H](COP(=O)([O-])[O-])[C@@H](O)[C@H]1O
EC numbers: 6.2.1.69 (L-cysteine--[L-cysteinyl-carrier protein] ligase)

The same reaction in each source database:
- MetaCyc RXN-21150: ATP + L-cysteine + a holo [ClbK polyketide synthase] => AMP + diphosphate + L-cysteinyl-[ClbK polyketide synthase]
